Transport reactions in Escherichia coli (part 9 of 9)
Subsystem of Kim2021 - Development of a Genome-Scale Metabolic Model and Phenome Analysis of the Probiotic Escherichia coli Strain Nissle 1917 (BioModels BIOMD0000001062), a genome-scale metabolic model of Escherichia coli. It holds 924 reactions and 476 genes.
The model assigns no subsystems; reactions are grouped by the KEGG pathway of their KEGG reaction, so a group may be only a fragment of its pathway.

reaction | equation | compartment | EC | gene rule | PMID
DXYLUDtpp: 1-deoxy-d-xyluose transport | 1-deoxy-D-xylulose [periplasm] + H+ [periplasm] -> 1-deoxy-D-xylulose [cytosol] + H+ [cytosol] | several | - | - | -
GULNLtex: L-gulonate transport | L-gulonate [extracellular space] <-> L-gulonate [periplasm] | several | - | phoE [ECOLIN_RS01820] or ompN [ECOLIN_RS08090] or ompC [ECOLIN_RS12935] | -
PACt1: Phenylacetic acid transport via outer membrane porin | Phenylacetic acid [extracellular space] <-> Phenylacetic acid [periplasm] | several | - | phoE [ECOLIN_RS01820] or ompF [ECOLIN_RS04920] or ompN [ECOLIN_RS08090] or ompC [ECOLIN_RS12935] | -
RAFFtex: Raffinose transport transport via diffusion extracellular to periplasm | Raffinose [extracellular space] <-> Raffinose [periplasm] | several | - | phoE [ECOLIN_RS01820] or ompF [ECOLIN_RS04920] or ompN [ECOLIN_RS08090] or ompC [ECOLIN_RS12935] | -
HPAtex: 4-hydroxyphenylacetate transport via diffusion (extracellular to periplasm) | 4-Hydroxyphenylacetate [extracellular space] <-> 4-Hydroxyphenylacetate [periplasm] | several | - | phoE [ECOLIN_RS01820] or ompF [ECOLIN_RS04920] or ompN [ECOLIN_RS08090] or ompC [ECOLIN_RS12935] | -
4HOXPACt2pp: 4 hydroxyphenylacetate transport in via proton symport periplasm | 4-Hydroxyphenylacetate [periplasm] + H+ [periplasm] -> 4-Hydroxyphenylacetate [cytosol] + H+ [cytosol] | several | - | C_RS13230 [ECOLIN_RS13090] | -
DARBtex: D-arabinose transport via diffusion (extracellular to periplasm) | D Arabinose [extracellular space] <-> D Arabinose [periplasm] | several | - | phoE [ECOLIN_RS01820] or ompF [ECOLIN_RS04920] or ompN [ECOLIN_RS08090] or ompC [ECOLIN_RS12935] | -
DARBabcpp: D-arabinose transport via ABC system (periplasm) | D Arabinose [periplasm] + ATP [cytosol] + H2O [cytosol] -> D Arabinose [cytosol] + ADP [cytosol] + H+ [cytosol] + Phosphate [cytosol] | several | - | araF [ECOLIN_RS10830] and araG [ECOLIN_RS10825] and araH [ECOLIN_RS10820] | -
DARBt2rpp: D-arabinose transport via proton symport (periplasm) | D Arabinose [periplasm] + H+ [periplasm] <-> D Arabinose [cytosol] + H+ [cytosol] | several | - | araE [ECOLIN_RS15945] | -
DARBt3ipp: D-arabinose transport via proton antiport (periplasm) | D Arabinose [cytosol] + H+ [periplasm] -> D Arabinose [periplasm] + H+ [cytosol] | several | - | ydeA [ECOLIN_RS08720] | -
SALCHSXtex: Salmochelin SX via diffusion extracellular to periplasm | Salmochelin-SX [extracellular space] <-> Salmochelin-SX [periplasm] | several | - | phoE [ECOLIN_RS01820] or ompN [ECOLIN_RS08090] or ompC [ECOLIN_RS12935] | -
ENLIPIDAt2ex: Phosphoethanolamine lipid IVa transport via vector periplasm to extracellular | 1' Phosphoethanolamin lipidIVa [periplasm] -> 1' Phosphoethanolamin lipidIVa [extracellular space] + Periplasmic lipid A binding protein [periplasm] | several | - | lptD [ECOLIN_RS00300] and lptE [ECOLIN_RS03490] | -
ICITtex: Citrate transport via diffusion extracellular to periplasm | Isocitrate [extracellular space] <-> Isocitrate [periplasm] | several | - | phoE [ECOLIN_RS01820] or ompN [ECOLIN_RS08090] or ompC [ECOLIN_RS12935] | -
OAAtex: Oxaloacetate transport via diffusion extracellular to periplasm | Oxaloacetate [extracellular space] <-> Oxaloacetate [periplasm] | several | 5.3.2.2 | ompN [ECOLIN_RS08090] or phoE [ECOLIN_RS01820] or ompC [ECOLIN_RS12935] | -
OAAt2_2pp: Oxaloacetate transport via proton symport 2 H  periplasm | Oxaloacetate [periplasm] + 2 H+ [periplasm] -> 2 H+ [cytosol] + Oxaloacetate [cytosol] | several | - | dctA [ECOLIN_RS20180] | -
TETtex: Tetrathionate transport via diffusion extracellular to periplasm | Tetrathionate [extracellular space] <-> Tetrathionate [periplasm] | several | - | phoE [ECOLIN_RS01820] or ompN [ECOLIN_RS08090] or ompC [ECOLIN_RS12935] | -
TAGtex: D Tagatose transport via diffusion extracellular to periplasm | D-Tagatose [extracellular space] <-> D-Tagatose [periplasm] | several | - | phoE [ECOLIN_RS01820] or ompN [ECOLIN_RS08090] or ompC [ECOLIN_RS12935] | -
ACONCtex: Cisaconitat transport via diffusion extracellular to periplasm | Cis-Aconitate [extracellular space] <-> Cis-Aconitate [periplasm] | several | - | phoE [ECOLIN_RS01820] or ompN [ECOLIN_RS08090] or ompC [ECOLIN_RS12935] | -
AIRStex: Aminoimidazole riboside transport via diffusion extracellular to periplasm | Aminoimidazole-riboside [extracellular space] <-> Aminoimidazole-riboside [periplasm] | several | - | phoE [ECOLIN_RS01820] or ompN [ECOLIN_RS08090] or ompC [ECOLIN_RS12935] | -
AIRStpp: Aminoimidazole riboside facilitated transport periplasm | Aminoimidazole-riboside [periplasm] <-> Aminoimidazole-riboside [cytosol] | several | - | - | -
AEPtex: AEP transport via diffusion extracellular to periplasm | 2-Aminoethylphosphonate [extracellular space] <-> 2-Aminoethylphosphonate [periplasm] | several | - | phoE [ECOLIN_RS01820] or ompN [ECOLIN_RS08090] or ompC [ECOLIN_RS12935] | -
4HTHRtex: 4-hydroxy-L-threonine transport | 4-Hydroxy-L-threonine [extracellular space] <-> 4-Hydroxy-L-threonine [periplasm] | several | - | phoE [ECOLIN_RS01820] or ompN [ECOLIN_RS08090] or ompC [ECOLIN_RS12935] | -
4HTHRtrpp: 4-hydroxy-L-threonine transport | 4-Hydroxy-L-threonine [periplasm] + H+ [periplasm] <-> 4-Hydroxy-L-threonine [cytosol] + H+ [cytosol] | several | - | tdcC [ECOLIN_RS17935] | -
2PGtex: D Glycerate 2 phosphate transport via diffusion extracellular to periplasm | D-Glycerate 2-phosphate [extracellular space] <-> D-Glycerate 2-phosphate [periplasm] | several | - | phoE [ECOLIN_RS01820] or ompN [ECOLIN_RS08090] or ompC [ECOLIN_RS12935] | -
FOAMtex: Formamide transport via diffusion extracellular to periplasm | Formamide [extracellular space] <-> Formamide [periplasm] | several | - | phoE [ECOLIN_RS01820] or ompN [ECOLIN_RS08090] or ompC [ECOLIN_RS12935] | -
CHITOBpts: Chitobiose transport via PTS | Chitobiose [periplasm] + Phosphoenolpyruvate [cytosol] -> Chitobiose-6-phosphate [cytosol] + Pyruvate [cytosol] | several | - | chbA [ECOLIN_RS09680] and chbB [ECOLIN_RS09690] and chbC [ECOLIN_RS09685] and ptsH [ECOLIN_RS13875] and ptsI [ECOLIN_RS13880] | - Closed in the default model.
SALCHS4FEtonex: Salmochelin S4 Fe III transport via ton system extracellular | H+ [periplasm] + Salmochelin-S4-Fe-III [extracellular space] -> H+ [cytosol] + Salmochelin-S4-Fe-III [periplasm] | several | - | (cirA [ECOLIN_RS12615] or C_RS05865 [ECOLIN_RS05740]) and tonB [ECOLIN_RS07560] and exbD [ECOLIN_RS17300] and exbB [ECOLIN_RS17305] | -
SALCHS4FEabcpp: Salmochelin S4 Fe III transport via ABC system periplasm | Salmochelin-S4-Fe-III [periplasm] + ATP [cytosol] + H2O [cytosol] -> Salmochelin-S4-Fe-III [cytosol] + ADP [cytosol] + H+ [cytosol] + Phosphate [cytosol] | several | - | fepB [ECOLIN_RS03250] and fepC [ECOLIN_RS03230] and fepD [ECOLIN_RS03240] and fepG [ECOLIN_RS03235] | -
GLYLGLUtex: glycyl-L-glutamate transport via diffusion (extracellular to periplasm) | Gly glu L [extracellular space] <-> Gly glu L [periplasm] | several | - | ompF [ECOLIN_RS04920] or phoE [ECOLIN_RS01820] or ompC [ECOLIN_RS12935] or ompN [ECOLIN_RS08090] | -
GLYLGLUtpp: glycyl-L-glutamate transport in via proton symport (periplasm) | Gly glu L [periplasm] + H+ [periplasm] <-> Gly glu L [cytosol] + H+ [cytosol] | several | - | dtpD [ECOLIN_RS03795] or dtpA [ECOLIN_RS09120] or dtpB [ECOLIN_RS19975] or dtpC [ECOLIN_RS23900] | -
GLYGLUtpp: Gly-Glu transport in via proton symport (periplasm) | Gly glu L [periplasm] + H+ [periplasm] <-> Gly glu L [cytosol] + H+ [cytosol] | several | - | dtpD [ECOLIN_RS03795] or dtpA [ECOLIN_RS09120] or dtpB [ECOLIN_RS19975] or dtpC [ECOLIN_RS23900] | -
GLYLGLUabcpp: glycyl-L-glutamate transport via ABC system (periplasm) | ATP [cytosol] + H2O [cytosol] + Gly glu L [periplasm] -> H+ [cytosol] + ADP [cytosol] + Phosphate [cytosol] + Gly glu L [cytosol] | several | - | (dppA [ECOLIN_RS20280] and dppC [ECOLIN_RS20265] and dppB [ECOLIN_RS20270] and dppF [ECOLIN_RS20255] and dppD [ECOLIN_RS20260]) or (oppC [ECOLIN_RS07520] and oppF [ECOLIN_RS07530] and oppD [ECOLIN_RS07525] and oppB [ECOLIN_RS07515] and oppA [ECOLIN_RS07510]) | -
GLYASPtex: glycyl-L-aspartate transport via diffusion (extracellular to periplasm) | Gly asp L [extracellular space] <-> Gly asp L [periplasm] | several | - | ompF [ECOLIN_RS04920] or phoE [ECOLIN_RS01820] or ompC [ECOLIN_RS12935] or ompN [ECOLIN_RS08090] | -
GLYASPtpp: glycyl-L-aspartate transport in via proton symport (periplasm) | Gly asp L [periplasm] + H+ [periplasm] <-> H+ [cytosol] + Gly asp L [cytosol] | several | - | dtpD [ECOLIN_RS03795] or dtpA [ECOLIN_RS09120] or dtpB [ECOLIN_RS19975] or dtpC [ECOLIN_RS23900] | -
GLYASPabcpp: glycyl-L-aspartate transport via ABC system (periplasm) | ATP [cytosol] + H2O [cytosol] + Gly asp L [periplasm] -> H+ [cytosol] + ADP [cytosol] + Phosphate [cytosol] + Gly asp L [cytosol] | several | - | (dppA [ECOLIN_RS20280] and dppC [ECOLIN_RS20265] and dppB [ECOLIN_RS20270] and dppF [ECOLIN_RS20255] and dppD [ECOLIN_RS20260]) or (oppC [ECOLIN_RS07520] and oppF [ECOLIN_RS07530] and oppD [ECOLIN_RS07525] and oppB [ECOLIN_RS07515] and oppA [ECOLIN_RS07510]) | -
GLYPROtex: glycyl-L-proline transport via diffusion (extracellular to periplasm) | Gly pro L [extracellular space] <-> Gly pro L [periplasm] | several | - | ompF [ECOLIN_RS04920] or phoE [ECOLIN_RS01820] or ompC [ECOLIN_RS12935] or ompN [ECOLIN_RS08090] | -
GLYPROtpp: glycyl-L-proline transport in via proton symport (periplasm) | Gly pro L [periplasm] + H+ [periplasm] <-> H+ [cytosol] + Gly pro L [cytosol] | several | - | dtpD [ECOLIN_RS03795] or dtpA [ECOLIN_RS09120] or dtpB [ECOLIN_RS19975] or dtpC [ECOLIN_RS23900] | -
GLYPROabcpp: glycyl-L-proline transport via ABC system (periplasm) | ATP [cytosol] + H2O [cytosol] + Gly pro L [periplasm] -> H+ [cytosol] + ADP [cytosol] + Phosphate [cytosol] + Gly pro L [cytosol] | several | - | (dppA [ECOLIN_RS20280] and dppC [ECOLIN_RS20265] and dppB [ECOLIN_RS20270] and dppF [ECOLIN_RS20255] and dppD [ECOLIN_RS20260]) or (oppC [ECOLIN_RS07520] and oppF [ECOLIN_RS07530] and oppD [ECOLIN_RS07525] and oppB [ECOLIN_RS07515] and oppA [ECOLIN_RS07510]) | -
SRBtex: L-sorbose transport via diffusion (extracellular to periplasm) | L Sorbose [extracellular space] <-> L Sorbose [periplasm] | several | - | ompF [ECOLIN_RS04920] or phoE [ECOLIN_RS01820] or ompC [ECOLIN_RS12935] | -
SRBptspp: L-sorbose transport via PEP:Pyr PTS (periplasm) | Phosphoenolpyruvate [cytosol] + L Sorbose [periplasm] -> Pyruvate [cytosol] + Sorbose 1-phosphate [cytosol] | several | - | ECOLIN_RS23195 and ECOLIN_RS23200 and ECOLIN_RS23205 and ECOLIN_RS23210 and ptsI [ECOLIN_RS13880] and ptsH [ECOLIN_RS13875] | -
INSt2ex: Inosine transport via diffusion (extracellular to periplasm) | Inosine [extracellular space] -> Inosine [periplasm] | several | - | tsx [ECOLIN_RS02490] | -
ETHAtpp: Ethanolamine facilitated transport (periplasm) | Ethanolamine [periplasm] -> Ethanolamine [cytosol] | several | - | - | -
ALAASPtex: Ala-Asp transport via diffusion (extracellular to periplasm) | Ala L asp L [extracellular space] <-> Ala L asp L [periplasm] | several | - | ompF [ECOLIN_RS04920] or phoE [ECOLIN_RS01820] or ompC [ECOLIN_RS12935] or ompN [ECOLIN_RS08090] | -
ALAASPtpp: Ala-Asp transport in via proton symport (periplasm) | Ala L asp L [periplasm] + H+ [periplasm] <-> Ala L asp L [cytosol] + H+ [cytosol] | several | - | dtpD [ECOLIN_RS03795] or dtpA [ECOLIN_RS09120] or dtpB [ECOLIN_RS19975] or dtpC [ECOLIN_RS23900] | -
ALAASPabcpp: Ala-Asp transport via ABC system (periplasm) | Ala L asp L [periplasm] + H2O [cytosol] + ATP [cytosol] -> Ala L asp L [cytosol] + ADP [cytosol] + Phosphate [cytosol] + H+ [cytosol] | several | - | (dppA [ECOLIN_RS20280] and dppC [ECOLIN_RS20265] and dppB [ECOLIN_RS20270] and dppF [ECOLIN_RS20255] and dppD [ECOLIN_RS20260]) or (oppC [ECOLIN_RS07520] and oppF [ECOLIN_RS07530] and oppD [ECOLIN_RS07525] and oppB [ECOLIN_RS07515] and oppA [ECOLIN_RS07510]) | -
ALAGLNtex: Ala-Gln transport via diffusion (extracellular to periplasm) | Ala Gln [extracellular space] <-> Ala-Gln [periplasm] | several | - | ompF [ECOLIN_RS04920] or phoE [ECOLIN_RS01820] or ompC [ECOLIN_RS12935] or ompN [ECOLIN_RS08090] | -
ALAGLNtpp: Ala-Gln transport in via proton symport (periplasm) | Ala-Gln [periplasm] + H+ [periplasm] <-> Ala-Gln [cytosol] + H+ [cytosol] | several | - | dtpD [ECOLIN_RS03795] or dtpA [ECOLIN_RS09120] or dtpB [ECOLIN_RS19975] or dtpC [ECOLIN_RS23900] | -
ALAGLNabcpp: Ala-Gln transport via ABC system (periplasm) | Ala-Gln [periplasm] + H2O [cytosol] + ATP [cytosol] -> Ala-Gln [cytosol] + ADP [cytosol] + Phosphate [cytosol] + H+ [cytosol] | several | - | (dppA [ECOLIN_RS20280] and dppC [ECOLIN_RS20265] and dppB [ECOLIN_RS20270] and dppF [ECOLIN_RS20255] and dppD [ECOLIN_RS20260]) or (oppC [ECOLIN_RS07520] and oppF [ECOLIN_RS07530] and oppD [ECOLIN_RS07525] and oppB [ECOLIN_RS07515] and oppA [ECOLIN_RS07510]) | -
ALAGLUtex: Ala-Glu transport via diffusion (extracellular to periplasm) | Ala L glu L [extracellular space] <-> Ala L glu L [periplasm] | several | - | ompF [ECOLIN_RS04920] or phoE [ECOLIN_RS01820] or ompC [ECOLIN_RS12935] or ompN [ECOLIN_RS08090] | -
ALAGLUtpp: Ala-Glu transport in via proton symport (periplasm) | Ala L glu L [periplasm] + H+ [periplasm] <-> Ala L glu L [cytosol] + H+ [cytosol] | several | - | dtpD [ECOLIN_RS03795] or dtpA [ECOLIN_RS09120] or dtpB [ECOLIN_RS19975] or dtpC [ECOLIN_RS23900] | -
LALALGLUabcpp: Ala-Glu transport via ABC system (periplasm) | Ala L glu L [periplasm] + H2O [cytosol] + ATP [cytosol] -> Ala L glu L [cytosol] + ADP [cytosol] + Phosphate [cytosol] + H+ [cytosol] | several | - | (dppA [ECOLIN_RS20280] and dppC [ECOLIN_RS20265] and dppB [ECOLIN_RS20270] and dppF [ECOLIN_RS20255] and dppD [ECOLIN_RS20260]) or (oppC [ECOLIN_RS07520] and oppF [ECOLIN_RS07530] and oppD [ECOLIN_RS07525] and oppB [ECOLIN_RS07515] and oppA [ECOLIN_RS07510]) | -
ALAGLYtex: Ala-Gly transport via diffusion (extracellular to periplasm) | L alanylglycine [extracellular space] <-> L-alanylglycine [periplasm] | several | - | ompF [ECOLIN_RS04920] or phoE [ECOLIN_RS01820] or ompC [ECOLIN_RS12935] or ompN [ECOLIN_RS08090] | -
ALAGLYtpp: Ala-Gly transport in via proton symport (periplasm) | L-alanylglycine [periplasm] + H+ [periplasm] <-> L-alanylglycine [cytosol] + H+ [cytosol] | several | - | dtpD [ECOLIN_RS03795] or dtpA [ECOLIN_RS09120] or dtpB [ECOLIN_RS19975] or dtpC [ECOLIN_RS23900] | -
ALAGLYabcpp: Ala-Gly transport via ABC system (periplasm) | L-alanylglycine [periplasm] + H2O [cytosol] + ATP [cytosol] -> L-alanylglycine [cytosol] + ADP [cytosol] + Phosphate [cytosol] + H+ [cytosol] | several | - | (dppA [ECOLIN_RS20280] and dppC [ECOLIN_RS20265] and dppB [ECOLIN_RS20270] and dppF [ECOLIN_RS20255] and dppD [ECOLIN_RS20260]) or (oppC [ECOLIN_RS07520] and oppF [ECOLIN_RS07530] and oppD [ECOLIN_RS07525] and oppB [ECOLIN_RS07515] and oppA [ECOLIN_RS07510]) | -
LALALHIStex: Ala-His transport via diffusion (extracellular to periplasm) | Ala His [extracellular space] <-> Ala-His [periplasm] | several | - | ompF [ECOLIN_RS04920] or phoE [ECOLIN_RS01820] or ompC [ECOLIN_RS12935] or ompN [ECOLIN_RS08090] | -
ALAHIStpp: Ala-His transport in via proton symport (periplasm) | Ala-His [periplasm] + H+ [periplasm] <-> Ala-His [cytosol] + H+ [cytosol] | several | - | dtpD [ECOLIN_RS03795] or dtpA [ECOLIN_RS09120] or dtpB [ECOLIN_RS19975] or dtpC [ECOLIN_RS23900] | -
LALALHISabcpp: Ala-His transport via ABC system (periplasm) | Ala-His [periplasm] + H2O [cytosol] + ATP [cytosol] -> Ala-His [cytosol] + ADP [cytosol] + Phosphate [cytosol] + H+ [cytosol] | several | - | (dppA [ECOLIN_RS20280] and dppC [ECOLIN_RS20265] and dppB [ECOLIN_RS20270] and dppF [ECOLIN_RS20255] and dppD [ECOLIN_RS20260]) or (oppC [ECOLIN_RS07520] and oppF [ECOLIN_RS07530] and oppD [ECOLIN_RS07525] and oppB [ECOLIN_RS07515] and oppA [ECOLIN_RS07510]) | -
LALALLEUtex: Ala-Leu transport via diffusion (extracellular to periplasm) | Ala Leu [extracellular space] <-> Ala-Leu [periplasm] | several | - | ompF [ECOLIN_RS04920] or phoE [ECOLIN_RS01820] or ompC [ECOLIN_RS12935] or ompN [ECOLIN_RS08090] | -
ALALEUtpp: Ala-Leu transport in via proton symport (periplasm) | Ala-Leu [periplasm] + H+ [periplasm] <-> Ala-Leu [cytosol] + H+ [cytosol] | several | - | dtpD [ECOLIN_RS03795] or dtpA [ECOLIN_RS09120] or dtpB [ECOLIN_RS19975] or dtpC [ECOLIN_RS23900] | -
LALALLEUabcpp: Ala-Leu transport via ABC system (periplasm) | Ala-Leu [periplasm] + H2O [cytosol] + ATP [cytosol] -> Ala-Leu [cytosol] + ADP [cytosol] + Phosphate [cytosol] + H+ [cytosol] | several | - | (dppA [ECOLIN_RS20280] and dppC [ECOLIN_RS20265] and dppB [ECOLIN_RS20270] and dppF [ECOLIN_RS20255] and dppD [ECOLIN_RS20260]) or (oppC [ECOLIN_RS07520] and oppF [ECOLIN_RS07530] and oppD [ECOLIN_RS07525] and oppB [ECOLIN_RS07515] and oppA [ECOLIN_RS07510]) | -
LALALTHRtex: Ala-Thr transport via diffusion (extracellular to periplasm) | Ala L Thr L [extracellular space] <-> Ala L Thr L [periplasm] | several | - | ompF [ECOLIN_RS04920] or phoE [ECOLIN_RS01820] or ompC [ECOLIN_RS12935] or ompN [ECOLIN_RS08090] | -
ALATHRtpp: Ala-Thr transport in via proton symport (periplasm) | Ala L Thr L [periplasm] + H+ [periplasm] <-> Ala L Thr L [cytosol] + H+ [cytosol] | several | - | dtpD [ECOLIN_RS03795] or dtpA [ECOLIN_RS09120] or dtpB [ECOLIN_RS19975] or dtpC [ECOLIN_RS23900] | -
LALALTHRabcpp: Ala-Thr transport via ABC system (periplasm) | Ala L Thr L [periplasm] + H2O [cytosol] + ATP [cytosol] -> Ala L Thr L [cytosol] + ADP [cytosol] + Phosphate [cytosol] + H+ [cytosol] | several | - | (dppA [ECOLIN_RS20280] and dppC [ECOLIN_RS20265] and dppB [ECOLIN_RS20270] and dppF [ECOLIN_RS20255] and dppD [ECOLIN_RS20260]) or (oppC [ECOLIN_RS07520] and oppF [ECOLIN_RS07530] and oppD [ECOLIN_RS07525] and oppB [ECOLIN_RS07515] and oppA [ECOLIN_RS07510]) | -
GLYASNtex: Gly-Asn transport via diffusion (extracellular to periplasm) | Gly asn L [extracellular space] <-> Gly asn L [periplasm] | several | - | ompF [ECOLIN_RS04920] or phoE [ECOLIN_RS01820] or ompC [ECOLIN_RS12935] or ompN [ECOLIN_RS08090] | -
GLYASNtpp: Gly-Asn transport in via proton symport (periplasm) | Gly asn L [periplasm] + H+ [periplasm] <-> Gly asn L [cytosol] + H+ [cytosol] | several | - | dtpD [ECOLIN_RS03795] or dtpA [ECOLIN_RS09120] or dtpB [ECOLIN_RS19975] or dtpC [ECOLIN_RS23900] | -
GLYASNabcpp: Gly-Asn transport via ABC system (periplasm) | Gly asn L [periplasm] + H2O [cytosol] + ATP [cytosol] -> Gly asn L [cytosol] + ADP [cytosol] + Phosphate [cytosol] + H+ [cytosol] | several | - | (dppA [ECOLIN_RS20280] and dppC [ECOLIN_RS20265] and dppB [ECOLIN_RS20270] and dppF [ECOLIN_RS20255] and dppD [ECOLIN_RS20260]) or (oppC [ECOLIN_RS07520] and oppF [ECOLIN_RS07530] and oppD [ECOLIN_RS07525] and oppB [ECOLIN_RS07515] and oppA [ECOLIN_RS07510]) | -
GLYLGLNtex: Gly-Gln transport via diffusion (extracellular to periplasm) | Gly Gln [extracellular space] <-> Gly-Gln [periplasm] | several | - | ompF [ECOLIN_RS04920] or phoE [ECOLIN_RS01820] or ompC [ECOLIN_RS12935] or ompN [ECOLIN_RS08090] | -
GLYGLNtpp: Gly-Gln transport in via proton symport (periplasm) | Gly-Gln [periplasm] + H+ [periplasm] <-> Gly-Gln [cytosol] + H+ [cytosol] | several | - | dtpD [ECOLIN_RS03795] or dtpA [ECOLIN_RS09120] or dtpB [ECOLIN_RS19975] or dtpC [ECOLIN_RS23900] | -
GLYLGLNabcpp: Gly-Gln transport via ABC system (periplasm) | Gly-Gln [periplasm] + H2O [cytosol] + ATP [cytosol] -> Gly-Gln [cytosol] + ADP [cytosol] + Phosphate [cytosol] + H+ [cytosol] | several | - | (dppA [ECOLIN_RS20280] and dppC [ECOLIN_RS20265] and dppB [ECOLIN_RS20270] and dppF [ECOLIN_RS20255] and dppD [ECOLIN_RS20260]) or (oppC [ECOLIN_RS07520] and oppF [ECOLIN_RS07530] and oppD [ECOLIN_RS07525] and oppB [ECOLIN_RS07515] and oppA [ECOLIN_RS07510]) | -
GLYLMETtex: Gly-Met transport via diffusion (extracellular to periplasm) | Gly Met [extracellular space] <-> Gly-Met [periplasm] | several | - | ompF [ECOLIN_RS04920] or phoE [ECOLIN_RS01820] or ompC [ECOLIN_RS12935] or ompN [ECOLIN_RS08090] | -
GLYMETtpp: Gly-Met transport in via proton symport (periplasm) | Gly-Met [periplasm] + H+ [periplasm] <-> Gly-Met [cytosol] + H+ [cytosol] | several | - | dtpD [ECOLIN_RS03795] or dtpA [ECOLIN_RS09120] or dtpB [ECOLIN_RS19975] or dtpC [ECOLIN_RS23900] | -
GLYLMETabcpp: Gly-Met transport via ABC system (periplasm) | Gly-Met [periplasm] + H2O [cytosol] + ATP [cytosol] -> Gly-Met [cytosol] + ADP [cytosol] + Phosphate [cytosol] + H+ [cytosol] | several | - | (dppA [ECOLIN_RS20280] and dppC [ECOLIN_RS20265] and dppB [ECOLIN_RS20270] and dppF [ECOLIN_RS20255] and dppD [ECOLIN_RS20260]) or (oppC [ECOLIN_RS07520] and oppF [ECOLIN_RS07530] and oppD [ECOLIN_RS07525] and oppB [ECOLIN_RS07515] and oppA [ECOLIN_RS07510]) | -
METALAtex: Met-Ala transport via diffusion (extracellular to periplasm) | Met L ala L [extracellular space] <-> Met L ala L [periplasm] | several | - | ompF [ECOLIN_RS04920] or phoE [ECOLIN_RS01820] or ompC [ECOLIN_RS12935] or ompN [ECOLIN_RS08090] | -
METALAtpp: Met-Ala transport in via proton symport (periplasm) | Met L ala L [periplasm] + H+ [periplasm] <-> Met L ala L [cytosol] + H+ [cytosol] | several | - | dtpD [ECOLIN_RS03795] or dtpA [ECOLIN_RS09120] or dtpB [ECOLIN_RS19975] or dtpC [ECOLIN_RS23900] | -
METALAabcpp: Met-Ala transport via ABC system (periplasm) | Met L ala L [periplasm] + H2O [cytosol] + ATP [cytosol] -> Met L ala L [cytosol] + ADP [cytosol] + Phosphate [cytosol] + H+ [cytosol] | several | - | (dppA [ECOLIN_RS20280] and dppC [ECOLIN_RS20265] and dppB [ECOLIN_RS20270] and dppF [ECOLIN_RS20255] and dppD [ECOLIN_RS20260]) or (oppC [ECOLIN_RS07520] and oppF [ECOLIN_RS07530] and oppD [ECOLIN_RS07525] and oppB [ECOLIN_RS07515] and oppA [ECOLIN_RS07510]) | -
CMtpp: Chloramphenicol transport via TolC system | Chloramphenicol [periplasm] + H+ [periplasm] -> Chloramphenicol [extracellular space] + H+ [cytosol] | several | - | (acrA [ECOLIN_RS02755] and tolC [ECOLIN_RS17515] and acrD [ECOLIN_RS14090]) or (acrA [ECOLIN_RS02755] and tolC [ECOLIN_RS17515] and acrB [ECOLIN_RS02750]) | -
CMtex: Chloramphenicol transport via diffusion (extracellular to periplasm) | Chloramphenicol [extracellular space] <-> Chloramphenicol [periplasm] | several | - | ompC [ECOLIN_RS12935] or ompF [ECOLIN_RS04920] or ompN [ECOLIN_RS08090] or phoE [ECOLIN_RS01820] | -
FUSAtpp: Fusidic acid transport via TolC system | Fusidic acid [periplasm] + H+ [periplasm] -> Fusidic acid [extracellular space] + H+ [cytosol] | several | - | (acrA [ECOLIN_RS02755] and tolC [ECOLIN_RS17515] and acrB [ECOLIN_RS02750]) or (acrA [ECOLIN_RS02755] and tolC [ECOLIN_RS17515] and acrD [ECOLIN_RS14090]) | -
FUSAtex: Fusidic acid transport via diffusion (extracellular to periplasm) | Fusidic acid [extracellular space] <-> Fusidic acid [periplasm] | several | - | ompC [ECOLIN_RS12935] or ompF [ECOLIN_RS04920] or ompN [ECOLIN_RS08090] or phoE [ECOLIN_RS01820] | -
RFAMPtex: Rifampin transport via diffusion (extracellular to periplasm) | Rifampin [extracellular space] <-> Rifampin [periplasm] | several | - | none (spontaneous) | -
RFAMPtpp: Rifampin transport via TolC system | H+ [periplasm] + Rifampin [periplasm] -> H+ [cytosol] + Rifampin [extracellular space] | several | - | (acrA [ECOLIN_RS02755] and tolC [ECOLIN_RS17515] and acrB [ECOLIN_RS02750]) or (acrA [ECOLIN_RS02755] and tolC [ECOLIN_RS17515] and acrD [ECOLIN_RS14090]) | -
MINCYCtex: Minocycline transport via diffusion (extracellular to periplasm) | Minocycline [extracellular space] <-> Minocycline [periplasm] | several | - | ompN [ECOLIN_RS08090] or phoE [ECOLIN_RS01820] or ompF [ECOLIN_RS04920] or ompC [ECOLIN_RS12935] | -
MINCYCtpp: Minocycline transport via TolC system | H+ [periplasm] + Minocycline [periplasm] -> H+ [cytosol] + Minocycline [extracellular space] | several | - | (acrA [ECOLIN_RS02755] and tolC [ECOLIN_RS17515] and acrD [ECOLIN_RS14090]) or (acrA [ECOLIN_RS02755] and tolC [ECOLIN_RS17515] and acrB [ECOLIN_RS02750]) | -
DOXRBCNtex: Doxorubicin transport via diffusion (extracellular to periplasm) | Doxorubicin [extracellular space] <-> Doxorubicin [periplasm] | several | - | ompF [ECOLIN_RS04920] or ompC [ECOLIN_RS12935] or ompN [ECOLIN_RS08090] or phoE [ECOLIN_RS01820] | -
DOXRBCNtpp: Doxorubicin transport via TolC system | Doxorubicin [periplasm] + H+ [periplasm] -> Doxorubicin [extracellular space] + H+ [cytosol] | several | - | (acrA [ECOLIN_RS02755] and tolC [ECOLIN_RS17515] and acrB [ECOLIN_RS02750]) or (acrA [ECOLIN_RS02755] and tolC [ECOLIN_RS17515] and acrD [ECOLIN_RS14090]) | -
TTRCYCtex: Tetracycline transport via diffusion (extracellular to periplasm) | Tetracycline [extracellular space] <-> Tetracycline [periplasm] | several | - | ompF [ECOLIN_RS04920] or phoE [ECOLIN_RS01820] or ompN [ECOLIN_RS08090] or ompC [ECOLIN_RS12935] | -
TTRCYCtpp: Tetracycline transport via TolC system | H+ [periplasm] + Tetracycline [periplasm] -> H+ [cytosol] + Tetracycline [extracellular space] | several | - | (acrA [ECOLIN_RS02755] and tolC [ECOLIN_RS17515] and acrD [ECOLIN_RS14090]) or (acrA [ECOLIN_RS02755] and tolC [ECOLIN_RS17515] and acrB [ECOLIN_RS02750]) | -
NOVBCNtpp: Novobiocin transport via TolC system | Novobiocin [periplasm] + H+ [periplasm] -> Novobiocin [extracellular space] + H+ [cytosol] | several | - | (acrA [ECOLIN_RS02755] and tolC [ECOLIN_RS17515] and acrD [ECOLIN_RS14090]) or (acrA [ECOLIN_RS02755] and tolC [ECOLIN_RS17515] and acrB [ECOLIN_RS02750]) | -
NOVBCNtex: Novobiocin transport via diffusion (extracellular to periplasm) | Novobiocin [extracellular space] <-> Novobiocin [periplasm] | several | - | none (spontaneous) | -